MNXR194184: reaction in the MetaNetX namespace

Reaction: holo-[aryl-carrier protein] (MNXM1134978) + N(1)-(3,4-dihydroxybenzoyl)-N(8)-citryl-spermidine (MNXM12409) = 3,4-dihydroxybenzoyl-[aryl-carrier protein] (MNXM1134980) + N(8)-citryl-spermidine (MNXM8916)
Not balanced or not checked.
Compounds:
- holo-[aryl-carrier protein] (MNXM1134978; rheaG:15903)
- N(1)-(3,4-dihydroxybenzoyl)-N(8)-citryl-spermidine (MNXM12409; chebi:149593), C20H28N3O9, charge -1, SMILES O=C([O-])CC(O)(CC(=O)NCCCC[NH2+]CCCNC(=O)C1=CC=C(O)C(O)=C1)C(=O)[O-]
- 3,4-dihydroxybenzoyl-[aryl-carrier protein] (MNXM1134980; rheaG:15941)
- N(8)-citryl-spermidine (MNXM8916; chebi:149586), C13H25N3O6, charge 0, SMILES [NH3+]CCC[NH2+]CCCCNC(=O)CC(O)(CC(=O)[O-])C(=O)[O-]

The same reaction in each source database:
- Rhea 64028: N(8)-citryl-spermidine + 3,4-dihydroxybenzoyl-[aryl-carrier protein] = N(1)-(3,4-dihydroxybenzoyl)-N(8)-citryl-spermidine + holo-[aryl-carrier protein] + H(+)
